A drug

## Properties
- Type: Gene therapy product

## Efficacy
- Bleeding suppressant

## Diseases
- Hemophilia A

## Targets
- F8* [HSA_VAR:2157v1]

## Pathways of the targets
- Complement and coagulation cascades (hsa04610)

## Class
- Blood modifier agent
- DG02016  Hemostatics
- DG02014  Blood coagulation accelerant
- DG02013  Blood coagulation factor

The drug described above: Valoctocogene roxaparvovec (USAN/INN)
KEGG drug D12434
Also called: Valoctocogene roxaparvovec-rvox; Roctavian (TN)

## Classification
- Anatomical Therapeutic Chemical (ATC) classification > B BLOOD AND BLOOD FORMING ORGANS > B02 ANTIHEMORRHAGICS > B02B VITAMIN K AND OTHER HEMOSTATICS > B02BD Blood coagulation factors > B02BD15 Valoctocogene roxaparvovec
- Drug groups > Blood modifier agent > DG02016  Hemostatics > DG02014  Blood coagulation accelerant > DG02013  Blood coagulation factor
- Target-based classification of drugs > Not elsewhere classified > Organismal systems > Complement and coagulation > F8* [HSA_VAR:2157v1]
- New drug approvals in the USA [br08319.html] > Cellular and gene therapy products
- New drug approvals in Europe [br08329.html] > European public assessment reports (EPAR) authorised medicine
- New drug approvals in Europe [br08329.html] > Cellular and gene therapy products
- New drug approvals in the USA, Europe and Japan [br08328.html] > Approval dates by FDA, EMA and PMDA

## Comment
- Treatment of hemophilia A
- ATC code: B02BD15
- Product: D12434<US>

## Cross-references
- CAS: 1819334-78-5
- PubChem: 497620847
